Target family: Neuropeptide FF/neuropeptide AF receptors
Class: G protein-coupled receptor

Members:
- NPFF1 receptor: NPFFR1 (neuropeptide FF receptor 1)
- NPFF2 receptor: NPFFR2 (neuropeptide FF receptor 2)